pyrene
Mus musculus, Comparative Toxicogenomics Database, MeSH C030984

Pyrene results in increased expression of mRNA:
- Cyp1a1, Cyp3a11, Gstm1, Gstm3 (PMID 26160115)
- Cyp1a2, Cyp2b10, Nr1i3, Sult1a1 (PMID 17618724)
- Il4 (PMID 10756232)

Pyrene results in increased expression of protein:
- Cyp1a1, Cyp1a2 (PMID 26160115)
- Trp53 (PMID 22120587)

Pyrene results in decreased expression of mRNA:
- Ugt1a6a (PMID 26160115)

Interactions in context:
- AHR affects the susceptibility to pyrene (PMID 17618724)
- [AHR affects the susceptibility to pyrene] which affects the expression of UGT1A1 mRNA (PMID 17618724)
- [AHR affects the susceptibility to pyrene] which affects the expression of UGT1A6A mRNA (PMID 17618724)
- AHR gene mutant form promotes the reaction [pyrene results in increased expression of NR1I3 mRNA] (PMID 17618724)
- [phenanthrene co-treated with fluoranthene co-treated with pyrene] results in increased expression of AHR mRNA (PMID 37888695)
- pyrene inhibits the reaction [9,10-Dimethyl-1,2-benzanthracene results in increased cleavage of CASP3 protein] (PMID 35908932)
- [fluoranthene co-treated with pyrene co-treated with benz(a)anthracene co-treated with chrysene co-treated with benzo(b)fluoranthene co-treated with benzo(k)fluoranthene co-treated with Benzo(a)pyrene] results in increased expression of CYP1A1 mRNA (PMID 7750161)
- [fluoranthene co-treated with pyrene co-treated with benz(a)anthracene co-treated with chrysene co-treated with benzo(b)fluoranthene co-treated with benzo(k)fluoranthene co-treated with Benzo(a)pyrene] results in increased expression of CYP1A2 mRNA (PMID 7750161)
- pyrene results in increased expression of and results in increased activity of CYP1A2 protein (PMID 17618724)
- pyrene inhibits the reaction [9,10-Dimethyl-1,2-benzanthracene results in increased activity of CYP1B1 protein] (PMID 35908932)
- NR1I3 gene mutant form inhibits the reaction [pyrene results in increased expression of CYP2B10 mRNA] (PMID 26160115)
- [phenanthrene co-treated with fluoranthene co-treated with pyrene] results in increased expression of ICAM1 mRNA (PMID 37888695)
- [phenanthrene co-treated with fluoranthene co-treated with pyrene] results in increased expression of ICAM1 protein (PMID 37888695)
- [phenanthrene co-treated with fluoranthene co-treated with pyrene] results in increased expression of IFNG protein (PMID 37888695)
- [phenanthrene co-treated with fluoranthene co-treated with pyrene] results in increased expression of IL1B protein (PMID 37888695)
- [phenanthrene co-treated with fluoranthene co-treated with pyrene] results in increased expression of IL6 protein (PMID 37888695)
- [phenanthrene co-treated with fluoranthene co-treated with pyrene] results in increased expression of NFE2L2 mRNA (PMID 37888695)
- pyrene binds to and results in increased activity of NR1I2 protein (PMID 33049310)
- NR1I3 gene mutant form inhibits the reaction [pyrene results in decreased abundance of Glutathione] (PMID 26160115)
- NR1I3 results in increased susceptibility to pyrene (PMID 26160115)
- pyrene affects the localization of and results in increased activity of NR1I3 protein (PMID 26160115)
- pyrene binds to and results in increased activity of PPARG protein (PMID 33049310)
- [phenanthrene co-treated with fluoranthene co-treated with pyrene] results in increased expression of RELA mRNA (PMID 37888695)
- [phenanthrene co-treated with fluoranthene co-treated with pyrene] results in increased expression of SELE mRNA (PMID 37888695)
- pyrene results in increased expression of and results in increased activity of SULT1A1 protein (PMID 17618724)
- [phenanthrene co-treated with fluoranthene co-treated with pyrene] results in increased expression of TNF protein (PMID 37888695)
- pyrene inhibits the reaction [9,10-Dimethyl-1,2-benzanthracene results in increased phosphorylation of TRP53 protein] (PMID 35908932)
- pyrene promotes the reaction [Benzo(a)pyrene results in increased expression of TRP53 protein] (PMID 22120587)
- [phenanthrene co-treated with fluoranthene co-treated with pyrene] results in increased expression of VCAM1 mRNA (PMID 37888695)
- [phenanthrene co-treated with fluoranthene co-treated with pyrene] results in increased expression of VCAM1 protein (PMID 37888695)

Effects on cell and tissue processes:
- pyrene inhibits the reaction [9,10-Dimethyl-1,2-benzanthracene results in increased cell death], in Leydig Cells, Cell Line (PMID 35908932)
